A human disease entry

Genes
- FAM111B (FAM111 trypsin like peptidase B)

Name of this disease: Poikiloderma, hereditary fibrosing, with tendon contractures, myopathy, and pulmonary fibrosis
KEGG disease H01906
Category: Congenital malformation

Poikiloderma, hereditary fibrosing, with tendon contractures, myopathy, and pulmonary fibrosis (POIKTMP) is a rare autosomal dominant disorder caused by mutations in FAM111B. Clinical manifestations are poikiloderma from early childhood and telangiectasia and pigmentary anomalies especially on the face and sun-exposed areas. Scalp hair, eyelashes, and eyebrows are typically sparse. Tendon contractures especially involve the ankles and feet and cause gait disturbance. The majority of affected individuals develop progressive weakness of the proximal and distal muscles of all four limbs. Pulmonary involvement are noted during the second decade of life, and progressive dyspnea and restrictive impairment of lung function were linked to pulmonary fibrosis. Other features are exocrine pancreatic insufficiency, liver impairment, hematologic abnormalities, relative short stature, and cataract.

Classification
- Human diseases in ICD-11 classification > 14 Diseases of the skin > Genetic and developmental disorders affecting the skin > Genetic syndromes affecting the skin > EC10  Genetic syndromes with poikiloderma

Cross-references
- ICD-11: EC10
- OMIM: 615704

References
- Mercier S et al. Hereditary Fibrosing Poikiloderma with Tendon Contractures, Myopathy, and Pulmonary Fibrosis GeneReviews (1993)
- Mercier S et al. Mutations in FAM111B cause hereditary fibrosing poikiloderma with tendon contracture, myopathy, and pulmonary fibrosis. Am J Hum Genet 93:1100-7 (2013) doi:10.1016/j.ajhg.2013.10.013
